# prephenate dehydrogenase
EC 1.3.1.12
Class: Oxidoreductases > Acting on the CH-CH group of donors > With NAD+ or NADP+ as acceptor
Systematic name: prephenate:NAD+ oxidoreductase (decarboxylating)
Also called: hydroxyphenylpyruvate synthase; chorismate mutase---prephenate dehydrogenase

Reaction:
prephenate + NAD+ = 4-hydroxyphenylpyruvate + CO2 + NADH

Reactions in KEGG:
Prephenate + NAD+ <=> 3-(4-Hydroxyphenyl)pyruvate + CO2 + NADH + H+ (R01728)

Substrates:
prephenate; NAD+

Products:
4-hydroxyphenylpyruvate; CO2; NADH

Pathways:
Phenylalanine, tyrosine and tryptophan biosynthesis (map00400)
Novobiocin biosynthesis (map00401)
Metabolic pathways (map01100)
Biosynthesis of secondary metabolites (map01110)

Comment:
This enzyme in the enteric bacteria also possesses chorismate mutase activity (EC 5.4.99.5 chorismate mutase) and converts chorismate into prephenate.

Orthologs:
cyclohexadieny/prephenate dehydrogenase (tyrC, K00220)
prephenate dehydrogenase (tyrA2, K04517)
chorismate mutase / prephenate dehydrogenase (tyrA, K14187): E. coli tyrA
cyclohexadieny/prephenate dehydrogenase / 3-phosphoshikimate 1-carboxyvinyltransferase (K24018)

History:
EC 1.3.1.12 created 1972
